FLT4 (Homo sapiens): relations recorded in INOH
These relations were computed from reaction records, so a cited paper may support only one of the underlying steps. Where INOH names a whole class, such as kinases, every member is listed, tested or not.

FLT4 changes the state of AKT1 [PMID 13678960, 15996891, 16303314]; AKT2 [PMID 13678960, 15996891, 16303314]; AKT3 [PMID 13678960, 15996891, 16303314].
FLT4 controls phosphorylation of AKT1 [PMID 15996891, 16303314]; AKT2 [PMID 15996891, 16303314]; AKT3 [PMID 15996891, 16303314].